SEED subsystem: COG0277

Functional roles, each with the reactions it catalyses.

D-3-phosphoglycerate dehydrogenase (EC 1.1.1.95)
  NAD + 3-Phosphoglycerate <=> NADH + H+ + 3-Phosphonooxypyruvate (rxn01101)

Class: Experimental Subsystems > Plant-Prokaryote DOE project